ERCC6L2-AS1 (Homo sapiens): relations recorded in Comparative Toxicogenomics Database

ERCC6L2-AS1 is affected by Arsenic [PMID 25304211]; acrylamide [PMID 32763439]; aflatoxin B1 [PMID 27153756]; aristolochic acid A [PMID 33212167]; bisphenol A [PMID 31715268]; cadmium dichloride [PMID 26472689]; dicrotophos [PMID 28302478]; genistein [PMID 26865667]; gold molecular entity [PMID 34973136]; methylmercury chloride [PMID 28001369]; sunitinib [PMID 31533062]; thimerosal [PMID 27188386].